Caption: Proposed signal pathway. SeC enhances AF-induced intracellular ROS accumulation through synergistic inhibition of TrxR1. ROS overproduction causes DNA damage, inactivation of AKT and ERK, and triggers p53 phosphorylation, which in turn triggers mitochondrial dysfunction to amplify the apoptotic signals
Paper: Enhancement of auranofin-induced lung cancer cell apoptosis by selenocystine, a natural inhibitor of TrxR1 in vitro and in vivo. C Fan, et al. Cell Death Dis. 2014 Apr;5(4):e1191. PMC4001298, F8
Pathway figure: Proposed signal pathway
